RDH10: innate immunity interactions
Curated in InnateDB. Organism: Homo sapiens.

- RDH10 interacts with ELAVL1 (physical association; RDH10 rna). anti bait coimmunoprecipitation, epithelial cell, cervical cancer cell line, PMID 19322201
- RDH10 interacts with POLR2F (transcriptional regulation; RDH10 dna). chromatin immunoprecipitation assay, lymphocyte, Burkitt lymphoma cell line, PMID 23994473